Asparagine
Mus musculus, Comparative Toxicogenomics Database, MeSH D001216

Effects on cell and tissue processes:
- [bisphenol A affects amino acid metabolic process] which results in decreased abundance of Asparagine, in Plasma (PMID 36432690)
- [[bisphenol A co-treated with Resveratrol co-treated with Corn Oil] affects amino acid metabolic process] which results in decreased abundance of Asparagine, in Plasma (PMID 36432690)
- [Doxorubicin affects amino acid metabolic process] which affects the abundance of Asparagine, in Heart (PMID 36100043)
- [Glucose affects amino acid metabolic process] which results in decreased abundance of Asparagine, in Islets of Langerhans (PMID 40638403)
- imeglimin inhibits the reaction [[Glucose affects amino acid metabolic process] which results in decreased abundance of Asparagine], in Islets of Langerhans (PMID 40638403)
- [[Vehicle Emissions results in increased abundance of Particulate Matter] which affects amino acid metabolic process] which results in decreased abundance of Asparagine, in Myocytes, Cardiac, Cell Line (PMID 36246901)
- [decabromodiphenyl ethane affects asparagine metabolic process] which results in increased abundance of Asparagine, in Liver (PMID 35817173)
- [Endosulfan affects asparagine metabolic process] which results in increased abundance of Asparagine, in Serum (PMID 30502743)
- [endosulfan sulfate affects asparagine metabolic process] which results in increased abundance of Asparagine, in Serum (PMID 30502743)
